1-18:0-2-16:0-phosphatidylglycerol (cpd25119) in ModelSEED biochemistry

formula C40H78O10P, charge -1, mass 750.0; SMILES CCCCCCCCCCCCCCCCCC(=O)OC[C@H](COP(=O)([O-])OC[C@@H](O)CO)OC(=O)CCCCCCCCCCCCCCC; InChIKey WYVBOKLMHDFYQD-QPPIDDCLSA-M

Synonyms: (2S)-2,3-dihydroxypropyl (2R)-2-(hexadecanoyloxy)-3-(octadecanoyloxy)propyl phosphate; 1-octadecanoyl-2-hexadecanoyl-sn-glycero-3-phospho-(1'-sn-glycerol); 18:0-16:0-PG; 2-palmitoyl-1-stearoyl-sn-glycero-3-phospho-(1'-sn-glycerol)(1-); PG(18:0/16:0); phosphatidylglycerol (1-18:0-2-16:0)

MetaCyc CPD-8262; ChEBI 72831

Formed in:
- H2O [inside] + ATP [inside] + 1-18:0-2-16:0-phosphatidylglycerol [inside] => ADP [inside] + Phosphate [inside] + H+ [inside] + 1-18:0-2-16:0-phosphatidylglycerol [outside] (rxn18226, EC 3.6.3.1)
- Palmitoyl-CoA + 1-acyl-sn-glycero-3-phosphoglycerol (n-C18:0) <=> CoA + 1-18:0-2-16:0-phosphatidylglycerol (rxn50431)